A pathway in Escherichia coli.

Interactions (the order is not curated; it follows the arrows of the diagram):
1. acidic SCV -> ssrA
2. ssrA -> ssrB
3. ssrB -> SPI-5
4. ssrB -> SPI-2
5. low pH low Mg CAMP -> phoQ
6. phoQ -> phoP
7. phoP -> ssrA
8. phoP -| hilA
9. hilA -> invF
10. hilA -> SPI-4
11. hilA -> SPI-1
12. invF -> SPI-1 (with sicA)
13. formate acetate bile -> barA
14. barA -> sirA
15. sirA -> csrB RNA
16. sirA -> csrC RNA
17. csrB RNA -| csrA
18. csrA -| hilD (dashed line)
19. ydiV -> clpP (dashed line)
20. hilD is linked to ssrA
21. hilD -> flhC
22. hilD -> rtsA
23. hilD -> hilC
24. hilD -> hilA
25. flhC -> rflM
26. flhC -> fliT (dashed line)
27. rflM -| flhC
28. fliT -| flhD
29. fliT -> clpX (dashed line)
30. flhD -> flgM
31. flhD -> fliA
32. flhD -> fliZ
33. flgM -| fliA
34. fliA -> yhjH
35. fliA -> fliC
36. yhjH -> bcsA
37. yhjH -| csgD (dashed line)
38. yhjH -| c-di-GMP
39. csgD -> Curli fimbria
40. c-di-GMP -> csgD
41. fliZ -> hilD (dashed line)
42. fliZ -| ydiV
43. clpX -| hilD (dashed line)
44. clpX -| flhD (dashed line)
45. rtsA -> hilD
46. rtsA -> hilC
47. rtsA -> hilA
48. hilC -> hilD
49. hilC -> rtsA
50. hilC -> hilA
51. csrC RNA -| csrA
52. low Pi -> phoR
53. phoR -> phoB
54. phoB -> hilE
55. phoB is linked to Type I fimbria
56. hilE -| hilD (dashed line)
57. High nutrients -> Crp
58. Crp -> flhC
59. osmolarity low pH -> envZ
60. envZ -> ompR
61. ompR -> ssrA
62. ompR -> ssrB
63. ompR -> hilD
64. osmolarity dessication low temp high Zn -> rcsC
65. rcsC -> rcsD
66. rcsD -> rcsB
67. rcsB -> ssrA
68. rcsB -> SPI-5
69. rcsB -| flhC
70. rcsB -| hilD (dashed line)
71. rcsB -| hilC
72. qseC -> qseB
73. dam -> hilD (dashed line)
74. fadD -| hilD (dashed line)
75. RNAse E -| hilD (dashed line)
76. RNAse E -| hilA (dashed line)
77. Fur -> hilD
78. Fur -> flhD
79. slyA -> hilD
80. slyA -> flhD
81. Fis -> ssrA
82. Fis -> ompR
83. Fis -> hilD
84. Fis -> flhD
85. (fliZ, fliA) -| fimZ
86. fimZ -| flhC
87. fimZ -> Type I fimbria
88. rfaH -> SPI-4
89. bcsB -> biofilm cellulose
90. H-NS -| hilD
91. H-NS -| rtsA
92. (H-NS, hha) -> ssrA
93. (H-NS, hha) -| SPI-2
94. (H-NS, hha) -| SPI-4
95. (H-NS, hha) -| hdfR
96. hdfR -| flhD
97. ihfA -> ssrA

Also drawn, without a connecting line: ihfB

Genes and proteins (59): phoQ, csrB, phoP, ssrA, ssrB, barA, sirA, csrA, hilD, hilC, rtsA, hilA, invF, rcsC, rcsD, rcsB, hilE, envZ, sicA, ompR, dam, phoR, phoB, fadD, RNAse E, H-NS, hha, csrC, fis, ihfA, ihfB, slyA, crp, flhC, flhD, qseC, qseB, fliZ, rtsB, clpX, clpP, fur, hdfR, ydiV, fliA, fliC, fliT, flgM, fimZ, rflM, dnaK, lrhA, pefI, srgD, yhjH, csgD, bcsA, bcsB, rfaH

Pathway name: Salmonella virulence regulatory network
Organism: Escherichia coli. WikiPathways WP5070.
Classified as: regulatory pathway; Salmonella infection pathway

Salmonella virulence regulatory network, including a number of external stimuli.

Diagram labels: flagella class I; flagella class III
References:
- Erhardt M et al. (2015) Regulatory principles governing Salmonella and Yersinia virulence. Front Microbiol. PMID 26441883